A biochemical reaction

[Equation]
Nucleoside triphosphate + RNA <=> Diphosphate + RNA

[Compounds]
* Diphosphate (C00013, H4P2O7)
* RNA (C00046, C10H18O13P2R2(C5H8O6PR)n)
* Nucleoside triphosphate (C00201, C5H12O13P3R)

Name of this reaction: nucleoside-triphosphate:RNA nucleotidyltransferase (DNA-directed)
KEGG reaction R00444
Also called: nucleoside-triphosphate:RNA nucleotidyltransferase (RNA-directed)

[Enzymes]
* RNA-directed RNA polymerase (EC 2.7.7.48)
* DNA-directed RNA polymerase (EC 2.7.7.6)

[Comment]
* DNA-directed (ec 2.7.7.6)
* RNA-directed (ec 2.7.7.48)

[Cross-references]
* RHEA: 21251
